MNXR113401: L-pyrrolysine synthase

Reaction: L-pyrrolysine + H2O = (2R,3R)-3-Methylglutamyl-5-semialdehyde-N6-lysine
Mass and charge balanced.

The same reaction in each source database:
- KEGG R10013: (2R,3R)-3-Methylglutamyl-5-semialdehyde-N6-lysine <=> L-Pyrrolysine + H2O
- MetaCyc RXN-13085 (L-pyrrolysine synthase): (2R,3R)-3-methylglutamyl-5-semialdehyde-N6-lysine => H+ + L-pyrrolysine + H2O
- ModelSEED rxn23371 (L-pyrrolysine synthase; RXN-13085.c): (2R,3R)-3-methylglutamyl-5-semialdehyde-N6-lysine = H2O + H+ + Pyrrolysine
